Aspartate carbamoyltransferase (gene PYRB, UniProt Q9ZM81, HMDBP12497); also called Aspartate transcarbamylase, ATCase

Organism: Helicobacter pylori J99
EC: 2.1.3.2
Domains: OTCace (PF00185), OTCace_N (PF02729)

Associated metabolites
Carbamoyl

Pathways
Alanine, aspartate and glutamate metabolism (map00250); Biosynthesis of cofactors (map01240); Pyrimidine metabolism (map00240); UMP biosynthesis via de novo pathway

Gene Ontology
Biological process: cellular amino acid metabolic process; 'de novo' pyrimidine nucleobase biosynthetic process; 'de novo' UMP biosynthetic process
Molecular function: amino acid binding; aspartate carbamoyltransferase activity

References
PMID 9923682